MNXR170311: reaction in the MetaNetX namespace

Reaction: a 5'-end triphospho-guanosine-ribonucleotide-tRNA(His) (MNXM1090782) + AMP (MNXM728294) = a 5'-end adenosine-5'-diphospho-5'-ribonucleotide-tRNA(His) (MNXM1090783) + GTP (MNXM1103553)
Not balanced or not checked.

The same reaction in each source database:
- Rhea 54560: a 5'-end adenosine-5'-diphospho-5'-ribonucleotide-tRNA(His) + GTP = a 5'-end triphospho-guanosine-ribonucleotide-tRNA(His) + AMP + H(+)
